GFPT1
Type: protein
Organism: Homo sapiens
Identifier: Q06210
Protein name: Glutamine--fructose-6-phosphate aminotransferase [isomerizing] 1

Curated causal relations that act on it:
CAMK2A (Calcium/calmodulin-dependent protein kinase type II subunit alpha) up-regulates GFPT1 by phosphorylation at Ser261 (CNLSRVDsTTCLFPV).
  Evidence (PMID 17941647; Homo sapiens): Amp-activated protein kinase and calcium/calmodulin-dependent kinase ii were identified to phosphorylate specifically ser243 in vitro. Phosphorylation by these two kinases results in an increase of enzymatic activity by 1.4-fold. These findings suggest for the first time that hgfat1 may be regulated by kinases other than pka.

PRKAA1 (5'-AMP-activated protein kinase catalytic subunit alpha-1) up-regulates GFPT1 by phosphorylation at Ser261 (CNLSRVDsTTCLFPV).
  Evidence (PMID 17941647; Homo sapiens): Amp-activated protein kinase and calcium/calmodulin-dependent kinase ii were identified to phosphorylate specifically ser243 in vitro. Phosphorylation by these two kinases results in an increase of enzymatic activity by 1.4-fold. These findings suggest for the first time that hgfat1 may be regulated by kinases other than pka.

PRKAA1 (5'-AMP-activated protein kinase catalytic subunit alpha-1) down-regulates GFPT1 by phosphorylation at Ser242 (SKFTRWGsQGERGKD).
  Evidence (PMID 19170765; Homo sapiens): Amp-activated protein kinase phosphorylates glutamine : fructose-6-phosphate amidotransferase 1 at ser243 to modulate its enzymatic activityhe 2-dg induced phosphorylation of gfat1 . The assay of the gfat enzymatic activity in the cell lysates indicated that the 2-dg-treatment inhibited the enzymatic activity

PRKCA (Protein kinase C alpha type) down-regulates the activity of GFPT1 by phosphorylation at Ser205 (AVGTRRGsPLLIGVR).
  Evidence (PMID 10806197; in vitro): Phosphorylation of human glutamine:fructose-6-phosphate amidotransferase by cAMP-dependent protein kinase at serine 205 blocks the enzyme activity.